Reaction: 25-hydroxycholest-4-en-3-one (MNXM1119265) + a reduced two electron carrier (MNXM36) = Acceptor (MNXM8975) + cholest-4-en-3-one (MNXM973) + H2O (WATER)
Not balanced or not checked.

The same reaction in each source database:
- MetaCyc: cholest-4-en-3-one + H2O + an oxidized electron carrier => 25-hydroxycholest-4-en-3-one + a reduced two electron carrier

Names: steroid C-25 hydroxylase
EC numbers: 1.17.99.10 (steroid C-25 hydroxylase)
Source identifiers: MetaCyc RXN-21430
MetaNetX MNXR193123
